Pathway figure: Hippo signaling pathway in Mammals
Paper: Role of Hippo Pathway Effector Tafazzin Protein in Maintaining Stemness of Umbilical Cord-Derived Mesenchymal Stem Cells (UC-MSC). Madhumala Gopinath, et al. Int J Hematol Oncol Stem Cell Res. 2018 Apr 1;12(2):153-165. PMC6141435, F1
Automatic matches of the figure's words to Homo sapiens gene names (unchecked): RASSF6, MST1, NF2, SAV1, FAT4, AJUBA

Caption: Hippo signaling pathway in Mammals. Source: Kegg software.
